KEGG_MISMATCH_REPAIR
Arabidopsis thaliana, PlantGSEA

Mismatch repair

Collection: other

Genes (27):
AT1G10590 AT1G29630 AT1G49250 AT1G65070 AT3G18580 AT4G19130 AT5G63960 EMB1968 EMB2775 LIG1 MLH1 MLH3 MSH2 MSH3 MSH6 PCNA1 PCNA2 PMS1 POLD2 POLD3 POLD4 RFC1 RFC2 RFC3 RPA1A
RPA2 RPA32B
